# chorion-specific transcription factor GCM
KEGG ortholog K21598
Symbol: GCM

## Pathways
* Parathyroid hormone synthesis, secretion and action (map04928)

## Diseases
* Primary hyperparathyroidism (H00246)
* Hypoparathyroidism (H01862)

## Functional classification
* KEGG Orthology (KO) > Brite Hierarchies > Protein families: genetic information processing > Transcription factors
* Transcription factors > Eukaryotic type > Other transcription factors > Others

## Genes in model organisms
* Homo sapiens (human): GCM1, GCM2
* Mus musculus (house mouse): Gcm2, Gcm1
* Drosophila melanogaster (fruit fly): gcm, gcm2
* Rattus norvegicus (rat): Gcm2, Gcm1
* Danio rerio (zebrafish): gcm2

## References
* Yamada K et al. A GCM motif protein is involved in placenta-specific expression of human aromatase gene. J Biol Chem 274:32279-86 (1999) doi:10.1074/jbc.274.45.32279
* Kawahara M et al. Involvement of GCMB in the transcriptional regulation of the human parathyroid hormone gene in a parathyroid-derived cell line PT-r: effects of calcium and 1,25(OH)2D3. Bone 47:534-41 (2010) doi:10.1016/j.bone.2010.05.031
